Compound: Tenofovir disoproxil
KEGG compound C13480

Properties
Formula: C19H30N5O10P
Exact mass: 519.1730
Mol weight: 519.44

Classification
Prodrugs [br08324.html]

Cross-references
CAS: 201341-05-1
PubChem: 586218
